Regulon: PflR regulon
Organism: Streptococcus dysgalactiae subsp. equisimilis GGS_124
Source: RegPrecise 3
Regulator type: Transcription factor
Regulation mode: repressor
Size: 6 genes in 3 operons
Method: comparative genomics reconstruction; positions are relative to the first gene's start codon
Biological process: Formate metabolism
Regulator family: DeoR
Regulator locus tag: SDEG_0170
Regulog: PflR - Streptococcaceae

Regulated operons:
Operon pflA
  Site: TCGTAATTGATTTATTTACGT at -63 (score 5.8)
  pflA (SDEG_0169): Pyruvate formate-lyase activating enzyme (EC 1.97.1.4)
Operon pflB-tal-gldA
  Site: AAGAAACATTTATAATTTCGT at -41 (score 4.9)
  pflB (SDEG_0175): Pyruvate formate-lyase (EC 2.3.1.54)
  tal (SDEG_0176): transaldolase family protein
  gldA (SDEG_0177): Glycerol dehydrogenase (EC 1.1.1.6)
Operon pflR-SPy2053
  Site: ACGTAAATAAATCAATTACGA at -80 (score 6.1)
  pflR (SDEG_0170): Pyruvate-formate lyase operon transcriptional regulator, DeoR family
  SPy2053 (SDEG_0171): Predicted transcriptional regulator, DeoR family
